SER33 (SGD:S000001336)
Organism: Saccharomyces cerevisiae S288C
Type: Gene Ontology causal activity model

Annotated activities:
- SER33 has (R)-2-hydroxyglutarate (NAD+) dehydrogenase activity [direct assay: PMID 26774271]
- SER33 acts in L-serine biosynthetic process [mutant phenotype: PMID 12525494]
Other statements:
- SER33 (located in cytoplasm) [high throughput direct assay: PMID 14562095]